Organism: Homo sapiens

Regulation collected from pathway and interaction resources:
1. AR (Androgen receptor) regulates transcription of [this gene product] [HTRIdb; PMID 20610535]
2. NEUROG3 (Neurogenin-3) induces transcription of [this gene product] [ExTRI, NTNU.Curated; PMID 21676531]

Intercellular roles and location: intracellular, transmembrane, transmembrane predicted

Target: ATOH8
Identifier: Q96SQ7
Protein name: Transcription factor ATOH8